Lidocaine
Rattus norvegicus, Comparative Toxicogenomics Database, MeSH D008012

Lidocaine results in increased expression of mRNA:
- Abca1, Abcb4, Actn3, Adamts13, Agpat2, Aldh3b1, Alox12, Alpk1, Amdhd2, Amelx, Ampd1, Angpt4, Angptl2, Ankrd33b, Anp32a, Apobec1, Apold1, Arhgap11a, Arhgap45, Arl11, Aspg, Aspm, Atad2, Atad5, Atp2c1, Atp6v0d2, Atp8b4, Aunip, Baat, Best2, Birc5, Blk, Blnk, Bmf, Btc, Btnl5, Bub1, Bub1b, C1qc, C9h6orf132, Calca, Calhm2, Capg, Ccdc69, Ccl3, Ccl4, Ccl6, Ccna2, Ccnb1, Ccnb2, Cd200r1, Cd276, Cd34, Cd48, Cd68, Cd72, Cd84, Cd86, Cdc20, Cdc25c, Cdc45, Cdc6, Cdca3, Cdca7, Cdca7l, Cdca8, Cdk1, Cdk2, Cdk6, Cdkn1a, Cdkn2c, Cdt1, Ceacam4, Cenpa, Cenpe, Cenph, Cenpm, Cenpo, Cenpt, Cenpu, Cenpw, Cep55, Cep72, Cfd, Cgas, Chaf1b, Chtf18, Cip2a, Ckap2, Cks1l, Cks2, Clca4l, Clcf1, Cldn14, Cldn23, Clec12a, Clec2d, Clec7a, Cmtm3, Cndp1, Cnga2, Cnr2, Cntnap3, Crh, Crtap, Csf2ra, Csrp3, Ctla2a, Ctsc, Ctsz, Cux1, Cxcl16, Cybb, Cyp2d1, Cyp2d5, Cytip, Dapl1, Dbf4, Ddias, Ddx60, Dennd2d, Diaph3, Dlgap5, Dnajc22, Dnase2, Dock8, Dpep2, Dscc1, Dtx4, E2f3, Ect2, Efcab11, Egr1, Egr2, Eme1, Emp1, Emp3, Engase, Epcam, Epor, Epsti1, Ercc6l, Esco2, Esco2-ps1, Espl1, F10, F2rl3, Otulinl, Gask1b, Tent5a (PMID 35283115)
- Tent5c, Pimreg, Fam72a, Fancd2, Fbln2, Fbxl21, Fbxo5, Fcrl2, Fgd2, Fignl1, Fitm1, Flnc, Folr2, Fscn3, Ftl1l5, Galc, Galnt3, Gdf15, Gdf3, Gdnf, Gen1, Gins1, Gldn, Glipr1, Gpnmb, Gpr31, Gpr34, Gpr65, Grn, Gsg1, Haspin, H19, Havcr1, Havcr2, Hbegf, Hcls1, Hcst, Hgd, Hils1, Hist1h2af, Hist1h2ah, Hk3, Hmgb2, Hmgb2l1, Hmgb2l2, Hmgb2-ps6, Hmmr, Hmox1, Hormad2, Hpgd, Hpgds, Hspa1b, Hvcn1, Ifi214, Ifi30, Ifi44l, Igf1, Igfbp2, Il10ra, Il16, Il1rap, Il33, Inava, Iqgap3, Irak2, Irf5, Irf8, Isg20, Itga4, Itga5, Itgam, Itgax, Itsn1, Kcnn4, Kif11, Kif14, Kif18a, Kif18b, Kif20a, Kif22, Kifc1, Klhl38, Klhl6, Klra5, Kmo, Knstrn, Kntc1, Kpna2, Krt8, Laptm5, Lcp1, Lcp2, Lgals3bp, Limk2, Lpl, Lpxn, Lrr1, Lrrc8e, Lsm2, Lst1, Ly49i9, Ly49s7, Lyl1, Mad2l1, Malrd1, Man2b1, Man2b2, Map4k1, Mastl, Mcl1, Mcm10, Mcm2, Mcm3, Mcm4, Mcm5, Mcm6, Mertk, Milr1, Mis18a, Mis18bp1, Mmp12, Mmp7, Mms22l, Ms4a4a, Ms4a6b, Ms4a6bl1, Msr1, Mtbp, Mxd3, Mybl2, Mybpc2, Mylk3, Myo18b, Myo1f, Myo7a, Naglu, Ncan, Ncapg, Ncapg2, Ncaph, Ncf1, Nckap1l, Ndc80, Neil3, Nek2, Nes, Nfkbid, Ngfr, Nkain1, Nsl1 (PMID 35283115)
- Nt5dc2, Nuf2, Nusap1, Oasl, Oasl2, Oip5, Olr1, Oplah, Or6k2, Orc1, Parp10, Parp14, Pcdha12, Pclaf, Pdcd1, Pde6b, Pf4, Pgap1, Phldb3, Pik3cg, Pip, Plau, Plaur, Plbd1, Plcb2, Pld4, Plekha2, Plin2, Pm20d2, Pmf1, Pola1, Pole, Pole2, Polq, Postn, Prc1, Primpol, Prr11, Prrg4, Prss56, Ptpn18, Ptpn6, Pttg1, Pvr, Pvt1, Pycard, PYHIN1, Pyy, Pzp2, Qprt, Rab7b, Rab8a, Racgap1, Rad51, Rad54l, Rasa4, Rbl1, Rbm47, Recql4, Reg3b, RGD1560225, Rgs18, Rrm1, Rrm2, Rsad2, RT1-DMb, RT1-N2, RT1-T24-3, S100a11, S100a3, Sapcd2, Scgb1a1, Sct, Scube1, Sdf2l1, Sectm1b, Sema5b, Sgo2, Shc4, Shcbp1, Shmt1, Siglech, Ska1, Ska3, Slamf7, Slamf9, Slc10a6, Slc39a12, Slc7a7, Slco2b1, Smc2, Snx20, Soat1, Spc24, Spc25, Spi1, Spink2, Spp1, St14, Stap1, Stat6, Stil, Stxbp2, Syk, Sypl2, Tac1, Tacc3, Tagap, Tcf19, Tcim, Tec, Tex56p, Tff3, Tgfb1, Tgif2, Thbs2, Thbs4, Ticam2, Ticrr, Tifab, Timd2, Tk1, Tln1, Tlr13, Tlr3, Tlr4, Tlr8, Tlr9, Tmem119, Tmem176b, Tmprss9, Tnc, Tnfaip8l2, Tnfrsf12a, Tnni2, Tpbgl, Tph1, Tpx2, Traip, Tram2, Trip13, Troap, Ttk, Tyms, Tyrobp, Ube2c, Ube2t, Ucn, Ucp2, Unc5cl (PMID 35283115)
- Unc93b1, Usp18, Uts2, Vav1, Vcan, Vgf, Wdfy4, Zbp1, Zc3hav1 (PMID 35283115)
- Anxa6, Ddah2, Gnb2, Stmn1 (PMID 27018092)
- Casp9, Mmp3 (PMID 29382532)
- Mir199a2 (PMID 33166664)

Lidocaine results in decreased expression of mRNA:
- Abca8, Adamts15, Adgra2, Akap5, Angpt2, Aoc3, Aqp4, Arhgap30, Arhgef3, Aspn, Bcl2l2, Bpifa5, Bpifb2, Bsn, Ccdc172, Ccdc42, Ccdc71l, Ccl19, Ccl20, Ccr1, Cdhr3, Cdkl4, Cesl1, Chodl, Clec4e, Cntn5, Cntnap1, Cp, Crispld1, Cxcl1, Cxcl12, Cxcl13, Cyp2ac1, Dcn, Dio3, Dnajb7, Dph6, Dtl, Esm1, Fgf20, Fgfbp1, Flt3, Fmo13, Gdf7, Ackr5, H2ac25, Hebp2, Ifit1bl, Insyn2b, Izumo2, Jag1, Kcnb2, Kctd19, Kif28, Klc1, Kpna7, Krt34, Lalba, Lgals12, Lilrc2, Mageb11l1, Meox1, Mobp, Ms4a1, Msx3, Nav1, Nfasc, Nfe2, Or10a48, Or1af1, Or1x2c, Or4g16, Or52e15c, Or8g36b, Or8u9, Ovch2, Pcdh15, Pi15, Pla2g2a, Plac8, Plek2, Pln, Pof1b, Ppp4r3c, Prok2, Prph2, Ptges, Ptgs2, Ptx3, RGD1559545, Rn28s, RT1-CE10, RT1-CE2, RT1-CE5, S100a8, Sc5d, Sgsm3, Sirt4, Slc13a3, Slc26a2, Slc28a1, Slc41a2, Srd5a2, Steap4, Stfa2l1, Stfa2l3, Stfa3l1, Stkld1, Tchhl1, Timm8a2, Tmprss7, Top6bl, Tp53, Trav12-3, TRAV7-2, TRAV7D-5, Trim7, Ubd, Vwa5al1, Zfp281, Zfp597, Zfp952 (PMID 35283115)
- Mbp, Mog, Myrf, Plp1 (PMID 33166664)

Lidocaine results in increased expression of protein:
- Anxa6, Gnb2, Stmn1 (PMID 27018092)
- Casp9, Mmp3 (PMID 29382532)
- Map1lc3a, Pink1 (PMID 37914286)
- Bax (PMID 32228195)
- Prkcb (PMID 30240660)

Lidocaine results in decreased expression of protein:
- Blvrb, Ddah2, Ubl7 (PMID 27018092)
- Bcl2, Sirt1 (PMID 32228195)
- Mbp, Myrf (PMID 33166664)
- Ern1 (PMID 39580065)

Lidocaine results in increased activity of protein:
- Trpa1, Trpv1 (PMID 18172555)

Lidocaine results in decreased activity of protein:
- Casp3 (PMID 15099683)

Lidocaine affects the expression of protein:
- Fos (PMID 7887109)

Interactions in context:
- SIRT1 protein inhibits the reaction [Lidocaine results in increased expression of BAX protein] (PMID 32228195)
- SIRT1 protein inhibits the reaction [Lidocaine results in decreased expression of BCL2 protein] (PMID 32228195)
- Lidocaine inhibits the reaction [Potassium results in increased secretion of CALCA protein] (PMID 18178321)
- cordycepin inhibits the reaction [Lidocaine results in increased expression of CASP9 mRNA] (PMID 29382532)
- cordycepin inhibits the reaction [Lidocaine results in increased expression of CASP9 protein] (PMID 29382532)
- CES1D protein results in increased hydrolysis of Lidocaine (PMID 12019189)
- bafilomycin A1 inhibits the reaction [Lidocaine results in decreased expression of [MTOR protein binds to RPTOR protein binds to MLST8 protein binds to PRAS40 protein binds to DEPTOR protein]] (PMID 37914286)
- dorsomorphin inhibits the reaction [Lidocaine results in decreased expression of [MTOR protein binds to RPTOR protein binds to MLST8 protein binds to PRAS40 protein binds to DEPTOR protein]] (PMID 37914286)
- Lidocaine results in decreased expression of [MTOR protein binds to RPTOR protein binds to MLST8 protein binds to PRAS40 protein binds to DEPTOR protein] (PMID 37914286)
- MK-8722 promotes the reaction [Lidocaine results in decreased expression of [MTOR protein binds to RPTOR protein binds to MLST8 protein binds to PRAS40 protein binds to DEPTOR protein]] (PMID 37914286)
- Lidocaine inhibits the reaction [Propofol results in increased expression of FOS protein] (PMID 17136530)
- Dexmedetomidine inhibits the reaction [Lidocaine results in increased expression of FOXO3 protein] (PMID 32228195)
- SIRT1 protein inhibits the reaction [Lidocaine results in increased expression of FOXO3 protein] (PMID 32228195)
- Lidocaine inhibits the reaction [KCNK9 protein results in increased transport of Potassium] (PMID 10734076)
- bafilomycin A1 inhibits the reaction [Lidocaine results in increased expression of MAP1LC3A protein] (PMID 37914286)
- dorsomorphin inhibits the reaction [Lidocaine results in increased expression of MAP1LC3A protein] (PMID 37914286)
- MK-8722 promotes the reaction [Lidocaine results in increased expression of MAP1LC3A protein] (PMID 37914286)
- Lidocaine inhibits the reaction [Capsaicin results in increased phosphorylation of and results in increased activity of MAPK1 protein] (PMID 12196597)
- Lidocaine inhibits the reaction [Capsaicin results in increased phosphorylation of and results in increased activity of MAPK3 protein] (PMID 12196597)
- [Antagomirs results in decreased expression of MIR199A2 mRNA] inhibits the reaction [Lidocaine results in decreased expression of MBP mRNA] (PMID 33166664)
- [Antagomirs results in decreased expression of MIR199A2 mRNA] inhibits the reaction [Lidocaine results in decreased expression of MBP protein] (PMID 33166664)
- [Antagomirs results in decreased expression of MIR199A2 mRNA] inhibits the reaction [Lidocaine results in decreased expression of MOG mRNA] (PMID 33166664)
- [Antagomirs results in decreased expression of MIR199A2 mRNA] inhibits the reaction [Lidocaine results in decreased expression of MYRF mRNA] (PMID 33166664)
- [Antagomirs results in decreased expression of MIR199A2 mRNA] inhibits the reaction [Lidocaine results in decreased expression of MYRF protein] (PMID 33166664)
- [Antagomirs results in decreased expression of MIR199A2 mRNA] inhibits the reaction [Lidocaine results in decreased expression of PLP1 mRNA] (PMID 33166664)
- cordycepin inhibits the reaction [Lidocaine results in increased expression of MMP3 mRNA] (PMID 29382532)
- cordycepin inhibits the reaction [Lidocaine results in increased expression of MMP3 protein] (PMID 29382532)
- bafilomycin A1 inhibits the reaction [Lidocaine results in increased expression of PINK1 protein] (PMID 37914286)
- dorsomorphin inhibits the reaction [Lidocaine results in increased expression of PINK1 protein] (PMID 37914286)
- MK-8722 promotes the reaction [Lidocaine results in increased expression of PINK1 protein] (PMID 37914286)
- Lidocaine inhibits the reaction [Capsaicin results in increased secretion of POMC protein] (PMID 8925284)
- bafilomycin A1 inhibits the reaction [Lidocaine results in increased phosphorylation of PRKAA1 protein] (PMID 37914286)
- dorsomorphin inhibits the reaction [Lidocaine results in increased phosphorylation of PRKAA1 protein] (PMID 37914286)
- MK-8722 promotes the reaction [Lidocaine results in increased phosphorylation of PRKAA1 protein] (PMID 37914286)
- Dexmedetomidine inhibits the reaction [Lidocaine results in increased expression of PRKCB protein] (PMID 30240660)
- Lidocaine inhibits the reaction [Remifentanil affects the localization of PRKCG protein] (PMID 19955894)
- Bortezomib inhibits the reaction [Lidocaine results in decreased expression of SIRT1 protein] (PMID 32228195)
- Dexmedetomidine inhibits the reaction [Lidocaine results in decreased expression of SIRT1 protein] (PMID 32228195)
- 1-(6-((3-methoxyestra-1,3,5(10)-trien-17-yl)amino)hexyl)-1H-pyrrole-2,5-dione inhibits the reaction [Lidocaine results in increased activity of TRPV1 protein] (PMID 18172555)
- capsazepine inhibits the reaction [Lidocaine results in increased activity of TRPV1 protein] (PMID 18172555)
- Lidocaine promotes the reaction [Camphor results in increased activity of TRPV1 protein] (PMID 18172555)
- Lidocaine promotes the reaction [Capsaicin results in increased activity of TRPV1 protein] (PMID 18172555)
- Lidocaine promotes the reaction [TRPV1 protein results in increased abundance of Calcium] (PMID 18172555)
- N-(4-tert-butylphenyl)-4-(3-chloropyridin-2-yl)tetrahydropyrazine-1(2H)-carboxamide inhibits the reaction [Lidocaine results in increased activity of TRPV1 protein] (PMID 18172555)
- oxophenylarsine inhibits the reaction [Lidocaine promotes the reaction [Capsaicin results in increased activity of TRPV1 protein]] (PMID 18172555)
- oxophenylarsine inhibits the reaction [Lidocaine results in increased activity of TRPV1 protein] (PMID 18172555)
- Ruthenium Red inhibits the reaction [Lidocaine results in increased activity of TRPV1 protein] (PMID 18172555)
- Tetradecanoylphorbol Acetate promotes the reaction [Lidocaine results in increased activity of TRPV1 protein] (PMID 18172555)

Effects on cell and tissue processes:
- [Lidocaine co-treated with Tetrodotoxin] results in decreased action potential initiation, in Cerebral Cortex, Neurons, Cells, Cultured (PMID 36375636)
- Lidocaine results in decreased action potential initiation, in Cerebral Cortex, Neurons, Cells, Cultured (PMID 36375636)
- Lidocaine results in decreased adult locomotory behavior, in Hindlimb (PMID 30240660)
- Lidocaine affects amine metabolic process, in Schwann Cells, Cell Line, Transformed (PMID 39580065)
- [Lidocaine affects amine metabolic process] which results in decreased abundance of Phosphorylcholine, in Schwann Cells, Cell Line, Transformed (PMID 39580065)
- Lidocaine affects amino acid metabolic process, in Schwann Cells, Cell Line, Transformed (PMID 39580065)
- [Lidocaine affects amino acid metabolic process] which results in decreased abundance of Alanine, in Schwann Cells, Cell Line, Transformed (PMID 39580065)
- [Lidocaine affects amino acid metabolic process] which results in decreased abundance of Aspartic Acid, in Schwann Cells, Cell Line, Transformed (PMID 39580065)
- [Lidocaine affects amino acid metabolic process] which results in decreased abundance of Glutamic Acid, in Schwann Cells, Cell Line, Transformed (PMID 39580065)
- [Lidocaine affects amino acid metabolic process] which results in decreased abundance of Glutamine, in Schwann Cells, Cell Line, Transformed (PMID 39580065)
- [Lidocaine affects amino acid metabolic process] which results in decreased abundance of Glycine, in Schwann Cells, Cell Line, Transformed (PMID 39580065)
- [Lidocaine affects amino acid metabolic process] which results in decreased abundance of Histidine, in Schwann Cells, Cell Line, Transformed (PMID 39580065)
- [Lidocaine affects amino acid metabolic process] which results in decreased abundance of Isoleucine, in Schwann Cells, Cell Line, Transformed (PMID 39580065)
- [Lidocaine affects amino acid metabolic process] which results in decreased abundance of Leucine, in Schwann Cells, Cell Line, Transformed (PMID 39580065)
- [Lidocaine affects amino acid metabolic process] which results in decreased abundance of Methionine, in Schwann Cells, Cell Line, Transformed (PMID 39580065)
- [Lidocaine affects amino acid metabolic process] which results in decreased abundance of Phenylalanine, in Schwann Cells, Cell Line, Transformed (PMID 39580065)
- [Lidocaine affects amino acid metabolic process] which results in decreased abundance of Threonine, in Schwann Cells, Cell Line, Transformed (PMID 39580065)
- [Lidocaine affects amino acid metabolic process] which results in decreased abundance of Tyrosine, in Schwann Cells, Cell Line, Transformed (PMID 39580065)
- [Lidocaine affects amino acid metabolic process] which results in decreased abundance of Valine, in Schwann Cells, Cell Line, Transformed (PMID 39580065)
- [Lidocaine affects amino acid metabolic process] which results in increased abundance of beta-Alanine, in Schwann Cells, Cell Line, Transformed (PMID 39580065)
- [Lidocaine affects amino acid metabolic process] which results in increased abundance of Creatine, in Schwann Cells, Cell Line, Transformed (PMID 39580065)
- Lidocaine affects amino acid transport, in Schwann Cells, Cell Line, Transformed (PMID 39580065)
- [Lidocaine affects amino acid transport] which results in decreased secretion of Glutamine, in Schwann Cells, Cell Line, Transformed (PMID 39580065)
- [Lidocaine affects amino acid transport] which results in decreased secretion of Glycine, in Schwann Cells, Cell Line, Transformed (PMID 39580065)
- [Lidocaine affects amino acid transport] which results in decreased secretion of Histidine, in Schwann Cells, Cell Line, Transformed (PMID 39580065)
- [Lidocaine affects amino acid transport] which results in decreased secretion of Leucine, in Schwann Cells, Cell Line, Transformed (PMID 39580065)
- [Lidocaine affects amino acid transport] which results in decreased secretion of Methionine, in Schwann Cells, Cell Line, Transformed (PMID 39580065)
- [Lidocaine affects amino acid transport] which results in decreased secretion of Pyrrolidonecarboxylic Acid, in Schwann Cells, Cell Line, Transformed (PMID 39580065)
- [Lidocaine affects amino acid transport] which results in increased secretion of Phenylalanine, in Schwann Cells, Cell Line, Transformed (PMID 39580065)
- [Lidocaine affects amino acid transport] which results in increased secretion of Valine, in Schwann Cells, Cell Line, Transformed (PMID 39580065)
- Lidocaine results in decreased apoptotic DNA fragmentation, in Brain (PMID 15099683)
- 2-(1-(3-dimethylaminopropyl)-5-methoxyindol-3-yl)-3-(1H-indol-3-yl)maleimide inhibits the reaction [Dexmedetomidine inhibits the reaction [Lidocaine results in increased apoptotic process]], in Spine, Lumbar Vertebrae, Neurons (PMID 30240660)
- Dexmedetomidine inhibits the reaction [Lidocaine results in increased apoptotic process], in Spine, Lumbar Vertebrae, Neurons (PMID 30240660)
- Dexmedetomidine inhibits the reaction [Lidocaine results in increased apoptotic process], in PC12 Cells (PMID 32228195)
- FOXO3 protein affects the reaction [Dexmedetomidine inhibits the reaction [Lidocaine results in increased apoptotic process]], in PC12 Cells (PMID 32228195)
- FOXO3 protein affects the reaction [Lidocaine results in increased apoptotic process], in PC12 Cells (PMID 32228195)
- GNB2 protein affects the reaction [Lidocaine results in increased apoptotic process], in PC12 Cells (PMID 27018092)
- Lidocaine inhibits the reaction [Lipopolysaccharides results in increased apoptotic process], in Pulmonary Alveoli, Cells, Cultured (PMID 16706124)
- Lidocaine results in decreased apoptotic process, in Brain (PMID 15099683)
- Lidocaine results in increased apoptotic process, in PC12 Cells (PMID 27018092, 32228195)
- Lidocaine results in increased apoptotic process, in Neurons (PMID 30240660)
- Lidocaine results in increased apoptotic process, in Spine, Lumbar Vertebrae, Neurons (PMID 30240660)
- Resveratrol inhibits the reaction [Lidocaine results in increased apoptotic process], in PC12 Cells (PMID 32228195)
- SIRT1 protein affects the reaction [Dexmedetomidine inhibits the reaction [Lidocaine results in increased apoptotic process]], in PC12 Cells (PMID 32228195)
- SIRT1 protein inhibits the reaction [Lidocaine results in increased apoptotic process], in PC12 Cells (PMID 32228195)
- Yohimbine inhibits the reaction [Dexmedetomidine inhibits the reaction [Lidocaine results in increased apoptotic process]], in Spine, Lumbar Vertebrae, Neurons (PMID 30240660)
- [Antagomirs results in decreased expression of MIR199A2 mRNA] inhibits the reaction [Lidocaine results in decreased behavioral response to pain], in Body Regions (PMID 33166664)
- Lidocaine results in decreased behavioral response to pain, in Body Regions (PMID 33166664)
- Lidocaine affects carbohydrate transport, in Schwann Cells, Cell Line, Transformed (PMID 39580065)
- [Lidocaine affects carbohydrate transport] which results in decreased secretion of Glucose, in Schwann Cells, Cell Line, Transformed, Extracellular Fluid (PMID 39580065)
- Lidocaine affects carboxylic acid metabolic process, in Schwann Cells, Cell Line, Transformed (PMID 39580065)
- [Lidocaine affects carboxylic acid metabolic process] which results in decreased abundance of Citric Acid, in Schwann Cells, Cell Line, Transformed (PMID 39580065)
- [Lidocaine affects carboxylic acid metabolic process] which results in decreased abundance of Fumarates, in Schwann Cells, Cell Line, Transformed (PMID 39580065)
- [Lidocaine affects carboxylic acid metabolic process] which results in increased abundance of alpha-keto-beta-methylvaleric acid, in Schwann Cells, Cell Line, Transformed (PMID 39580065)
- [Lidocaine affects carboxylic acid metabolic process] which results in increased abundance of alpha-ketoisocaproic acid, in Schwann Cells, Cell Line, Transformed (PMID 39580065)
- [Lidocaine affects carboxylic acid metabolic process] which results in increased abundance of Formates, in Schwann Cells, Cell Line, Transformed (PMID 39580065)
- [Lidocaine affects carboxylic acid metabolic process] which results in increased abundance of Lactic Acid, in Schwann Cells, Cell Line, Transformed (PMID 39580065)
- Lidocaine affects carboxylic acid transport, in Schwann Cells, Cell Line, Transformed (PMID 39580065)
- [Lidocaine affects carboxylic acid transport] which results in increased secretion of alpha-keto-beta-methylvaleric acid, in Schwann Cells, Cell Line, Transformed (PMID 39580065)
- Lidocaine results in decreased cell death, in Hippocampus (PMID 16192539)
- Lidocaine results in increased cell death, in Thymocytes, Cells, Cultured (PMID 16263203)
- GNB2 protein affects the reaction [Lidocaine results in decreased cell population proliferation], in PC12 Cells (PMID 27018092)
- Lidocaine results in decreased cell population proliferation, in PC12 Cells (PMID 27018092)
- Dexmedetomidine inhibits the reaction [Lidocaine results in decreased cellular metabolic process], in PC12 Cells (PMID 32228195)
- FOXO3 protein affects the reaction [Lidocaine results in decreased cellular metabolic process], in PC12 Cells (PMID 32228195)
- FOXO3 protein inhibits the reaction [Dexmedetomidine inhibits the reaction [Lidocaine results in decreased cellular metabolic process]], in PC12 Cells (PMID 32228195)
- Lidocaine results in decreased cellular metabolic process, in PC12 Cells (PMID 32228195)
- Lidocaine results in decreased cellular metabolic process, in Schwann Cells, Cell Line, Transformed (PMID 39580065)
- Resveratrol inhibits the reaction [Lidocaine results in decreased cellular metabolic process], in PC12 Cells (PMID 32228195)
- SIRT1 protein affects the reaction [Dexmedetomidine inhibits the reaction [Lidocaine results in decreased cellular metabolic process]], in PC12 Cells (PMID 32228195)
- SIRT1 protein inhibits the reaction [Lidocaine results in decreased cellular metabolic process], in PC12 Cells (PMID 32228195)
- Lidocaine affects cellular respiration, in Schwann Cells, Cell Line, Transformed (PMID 39580065)
- [Antagomirs results in decreased expression of MIR199A2 mRNA] inhibits the reaction [Lidocaine results in decreased central nervous system myelin maintenance], in Spinal Cord (PMID 33166664)
- Lidocaine results in decreased central nervous system myelin maintenance, in Spinal Cord (PMID 33166664)
- Lidocaine affects chemical synaptic transmission, in Superior Cervical Ganglion (PMID 2165369)
- Lidocaine affects chemical synaptic transmission, in Ganglia, Spinal, Neurons, Cells, Cultured (PMID 19162133)
- Dexmedetomidine inhibits the reaction [Lidocaine results in increased glutamate secretion], in Spine, Lumbar Vertebrae (PMID 30240660)
- Lidocaine results in increased glutamate secretion, in Spine, Lumbar Vertebrae (PMID 30240660)
- Lidocaine inhibits the reaction [polyallylamine results in increased histamine secretion mediated by immunoglobulin], in Mast Cells, Cells, Cultured (PMID 1692096)
- Lidocaine inhibits the reaction [Polyethyleneimine results in increased histamine secretion mediated by immunoglobulin], in Mast Cells, Cells, Cultured (PMID 1692096)
- Lidocaine results in increased mitochondrial depolarization, in Neurons (PMID 37914286)
- 2-(1-(3-dimethylaminopropyl)-5-methoxyindol-3-yl)-3-(1H-indol-3-yl)maleimide inhibits the reaction [Dexmedetomidine inhibits the reaction [Lidocaine results in increased necrotic cell death]], in Spine, Lumbar Vertebrae, Neurons (PMID 30240660)
- Dexmedetomidine inhibits the reaction [Lidocaine results in increased necrotic cell death], in Spine, Lumbar Vertebrae, Neurons (PMID 30240660)
- Lidocaine results in increased necrotic cell death, in Spine, Lumbar Vertebrae, Neurons (PMID 30240660)
- Yohimbine inhibits the reaction [Dexmedetomidine inhibits the reaction [Lidocaine results in increased necrotic cell death]], in Spine, Lumbar Vertebrae, Neurons (PMID 30240660)
- Lidocaine results in increased negative regulation of cell growth, in Neurons (PMID 37914286)
- Lidocaine results in increased negative regulation of cellular metabolic process, in Neurons (PMID 37914286)
- Lidocaine results in increased negative regulation of cristae formation, in Neurons (PMID 37914286)
- Lidocaine results in increased negative regulation of mechanosensory behavior, in Foot (PMID 35283115)
- GNB2 protein affects the reaction [Lidocaine results in increased negative regulation of mitotic cell cycle], in PC12 Cells (PMID 27018092)
- Lidocaine results in increased negative regulation of mitotic cell cycle, in PC12 Cells (PMID 27018092)
- 2-(1-(3-dimethylaminopropyl)-5-methoxyindol-3-yl)-3-(1H-indol-3-yl)maleimide inhibits the reaction [Dexmedetomidine inhibits the reaction [Lidocaine results in increased nucleus disassembly]], in Spine, Lumbar Vertebrae, Neurons (PMID 30240660)
- Dexmedetomidine inhibits the reaction [Lidocaine results in increased nucleus disassembly], in Spine, Lumbar Vertebrae, Neurons (PMID 30240660)
- Lidocaine results in increased nucleus disassembly, in Spine, Lumbar Vertebrae, Neurons (PMID 30240660)
- Yohimbine inhibits the reaction [Dexmedetomidine inhibits the reaction [Lidocaine results in increased nucleus disassembly]], in Spine, Lumbar Vertebrae, Neurons (PMID 30240660)
- Lidocaine affects phospholipid metabolic process, in Schwann Cells, Cell Line, Transformed (PMID 39580065)
- [Lidocaine affects phospholipid metabolic process] which results in increased abundance of Glycerylphosphorylcholine, in Schwann Cells, Cell Line, Transformed (PMID 39580065)
- [Lidocaine affects phospholipid metabolic process] which results in increased abundance of Phosphatidylcholines, in Schwann Cells, Cell Line, Transformed (PMID 39580065)
- Lidocaine inhibits the reaction [Epinephrine promotes the reaction [Toluene results in increased positive regulation of heart rate]], in Heart (PMID 29925288)
- bafilomycin A1 inhibits the reaction [Lidocaine results in increased positive regulation of mitophagy in response to mitochondrial depolarization], in Neurons (PMID 37914286)
- dorsomorphin inhibits the reaction [Lidocaine results in increased positive regulation of mitophagy in response to mitochondrial depolarization], in Neurons (PMID 37914286)
- Lidocaine results in increased positive regulation of mitophagy in response to mitochondrial depolarization, in Neurons (PMID 37914286)
- MK-8722 promotes the reaction [Lidocaine results in increased positive regulation of mitophagy in response to mitochondrial depolarization], in Neurons (PMID 37914286)
- cordycepin inhibits the reaction [Lidocaine results in increased positive regulation of neuron apoptotic process], in Ganglia, Spinal (PMID 29382532)
- Lidocaine results in increased positive regulation of neuron apoptotic process, in Ganglia, Spinal (PMID 29382532)
- MMP3 protein inhibits the reaction [cordycepin inhibits the reaction [Lidocaine results in increased positive regulation of neuron apoptotic process]], in Ganglia, Spinal (PMID 29382532)
- Lidocaine results in increased positive regulation of reactive oxygen species biosynthetic process, in Neurons (PMID 37914286)
- Lidocaine affects potassium ion homeostasis, in Liver (PMID 16428545)
- Lidocaine affects pyrimidine nucleotide metabolic process, in Schwann Cells, Cell Line, Transformed (PMID 39580065)
- [Lidocaine affects pyrimidine nucleotide metabolic process] which results in decreased abundance of Uridine Diphosphate, in Schwann Cells, Cell Line, Transformed (PMID 39580065)
- [Lidocaine affects pyrimidine nucleotide metabolic process] which results in decreased abundance of Uridine Diphosphate N-Acetylgalactosamine, in Schwann Cells, Cell Line, Transformed (PMID 39580065)
- [Lidocaine affects pyrimidine nucleotide metabolic process] which results in decreased abundance of Uridine Diphosphate N-Acetylglucosamine, in Schwann Cells, Cell Line, Transformed (PMID 39580065)
- [Lidocaine affects pyrimidine nucleotide metabolic process] which results in decreased abundance of Uridine Triphosphate, in Schwann Cells, Cell Line, Transformed (PMID 39580065)
- Lidocaine results in decreased regulation of blood pressure, in Cardiovascular System (PMID 2434796)
- Lidocaine results in decreased regulation of heart rate, in Heart (PMID 2434796)
- Lidocaine results in decreased regulation of heart rate, in Heart Atria (PMID 16368090)
- Lidocaine affects regulation of oxygen metabolic process, in Liver (PMID 16428545)
- Lidocaine results in decreased response to heat, in Tail (PMID 30240660)
- Lidocaine affects taurine metabolic process, in Schwann Cells, Cell Line, Transformed (PMID 39580065)
- [Lidocaine affects taurine metabolic process] which results in increased abundance of Taurine, in Schwann Cells, Cell Line, Transformed (PMID 39580065)
- Lidocaine inhibits the reaction [Cromakalim inhibits the reaction [Phenylephrine results in increased vasoconstriction]], in Aorta, Thoracic (PMID 10201690)
- Lidocaine inhibits the reaction [Pinacidil inhibits the reaction [Phenylephrine results in increased vasoconstriction]], in Aorta, Thoracic (PMID 10201690)
- Lidocaine inhibits the reaction [Cromakalim results in increased vasodilation], in Carotid Artery, Common (PMID 12873913)
- Lidocaine inhibits the reaction [Cromakalim results in increased vasodilation], in Cerebral Cortex, Arterioles (PMID 15333429)
- Lidocaine inhibits the reaction [Cromakalim results in increased vasodilation], in Aorta, Thoracic (PMID 10201690)
- Lidocaine inhibits the reaction [Pinacidil results in increased vasodilation], in Aorta, Thoracic (PMID 10201690)
